Heterocyclic Compounds, 3-Ring
Mus musculus, Comparative Toxicogenomics Database, MeSH D006575

Heterocyclic Compounds, 3-Ring results in decreased expression of protein:
- Myf5 (PMID 26833564)

Effects on cell and tissue processes:
- Heterocyclic Compounds, 3-Ring results in decreased positive regulation of myoblast differentiation, in Myoblasts, Cell Line (PMID 26833564)
